C4B mutation
KEGG variant 721v1, Homo sapiens
Type: Loss of function
Gene: C4B  complement C4B (Chido/Rodgers blood group)

## Variations
  mutations; OmimVar: 120820

## Networks
  Complement cascade (nt06513)

## Diseases
  Classic complement pathway component defects (H00102)

## References
  Awdeh ZL et al. Genetic analysis of C4 deficiency. J Clin Invest 67:260-3 (1981) PMID:7451653
  Kumar A et al. Current perspectives on primary immunodeficiency diseases. Clin Dev Immunol 13:223-59 (2006) doi:10.1080/17402520600800705
